# Apoc1
Organism: Mus musculus
Protein name: Apolipoprotein C-I

Receptors in cell-cell communication lists:
Vldlr (Very low-density lipoprotein receptor): listed by CellTalkDB, ConnectomeDB2025, OmniPath ligrecextra; inferred from the human pair; PMID 11353333, 10024503